Glycolysis in Xanthomonas euvesicatoria pv. vesicatoria (strain 85-10) (Xanthomonas campestris pv. vesicatoria)

Class: Carbohydrate degradation

Sub-pathway: D-glyceraldehyde 3-phosphate and glycerone phosphate from D-glucose
Step 2 of 4: Glucose-6-phosphate isomerase, gene pgi (XCV1819), UniProt Q3BUL3, EC 5.3.1.9
  alpha-D-glucose 6-phosphate = beta-D-fructose 6-phosphate [RHEA:11816]
  Location: Cytoplasm
  Evidence for the pathway: by sequence model

Sub-pathway: D-glyceraldehyde 3-phosphate from glycerone phosphate
Step 1 of 1: Triosephosphate isomerase, gene tpiA (XCV2855), UniProt Q3BRM7, EC 5.3.1.1
  D-glyceraldehyde 3-phosphate = dihydroxyacetone phosphate [RHEA:18585]
  Location: Cytoplasm
  Evidence for the pathway: by sequence model

Sub-pathway: pyruvate from D-glyceraldehyde 3-phosphate
Step 2 of 5: Phosphoglycerate kinase, gene pgk (XCV3465), UniProt Q3BPW7, EC 2.7.2.3
  (2R)-3-phosphoglycerate + ATP = (2R)-3-phospho-glyceroyl phosphate + ADP [RHEA:14801]
  Location: Cytoplasm
  Evidence for the pathway: by sequence model
Step 3 of 5: 2,3-bisphosphoglycerate-dependent phosphoglycerate mutase, gene gpmA (XCV3029), UniProt Q3BR53, EC 5.4.2.11
  (2R)-2-phosphoglycerate = (2R)-3-phosphoglycerate [RHEA:15901]
  Function: Catalyzes the interconversion of 2-phosphoglycerate and 3-phosphoglycerate.
  Evidence for the pathway: by sequence model
Step 4 of 5: Enolase, gene eno (XCV1752), UniProt Q3BUT0, EC 4.2.1.11
  (2R)-2-phosphoglycerate = phosphoenolpyruvate + H2O [RHEA:10164]
  Cofactors: Mg(2+)
  Location: Cytoplasm. Secreted. Cell surface
  Function: Catalyzes the reversible conversion of 2-phosphoglycerate (2-PG) into phosphoenolpyruvate (PEP). It is essential for the degradation of carbohydrates via glycolysis.
  Evidence for the pathway: by sequence model
